(6R)-2-Acetyl-6-(3-acetyl-2,4,6-trihydroxy-5-methylphenyl)-3-hydroxy-6-methyl-2,4-cyclohexadien-1-one
KEGG compound C15591
Also called: Reduced-(S)-usnate

[Properties]
- Formula: C18H18O7
- Exact mass: 346.1053
- Mol weight: 346.33

[Reactions]
- (-)-Usnic acid + NADH + H+ <=> (6R)-2-Acetyl-6-(3-acetyl-2,4,6-trihydroxy-5-methylphenyl)-3-hydroxy-6-methyl-2,4-cyclohexadien-1-one + NAD+ (R07345, EC 1.1.1.199)

[Cross-references]
- PubChem: 17396583
- NIKKAJI: J2.795.029I
